A KEGG ortholog group

Pathways:
Virion - Orthopoxvirus (map03268)

Functional classification:
KEGG Orthology (KO) > Brite Hierarchies > Viral protein families > Viral proteins
Viral proteins > dsDNA viruses > Poxviridae

The ortholog described above: Poxviridae core protein VP8
KEGG ortholog K25977
Symbol: L4R

References:
Weir JP and Moss B. Use of a bacterial expression vector to identify the gene encoding a major core protein of vaccinia virus. J Virol 56:534-40 (1985) PMID:3903212
Bayliss CD and Smith GL. Vaccinia virion protein VP8, the 25 kDa product of the L4R gene, binds single-stranded DNA and RNA with similar affinity. Nucleic Acids Res 25:3984-90 (1997) PMID:9321647
